Organism: Pseudomonas aeruginosa PAO1
Location: Cytoplasmic
General function: Involved in hydrolase activity, acting on carbon-nitrogen (but not peptide) bonds, in linear amides
Specific function: Catalyzes the deformylation of 4-deoxy-4-formamido-L- arabinose-phosphoundecaprenol to 4-amino-4-deoxy-L-arabinose- phosphoundecaprenol. The modified arabinose is attached to lipid A and is required for resistance to polymyxin and cationic antimicrobial peptides (Probable)

Pathways:
Amino sugar and nucleotide sugar metabolism (pae00520)

Reactions:
4-deoxy-4-formamido-beta-L-arabinose di-trans,poly-cis-undecaprenyl phosphate + Water => 4-amino-4-deoxy-alpha-L-arabinose di-trans,poly-cis-undecaprenyl phosphate + Formic acid

Metabolites:
Formic acid; undecaprenyl phosphate-4-amino-4-deoxy-L-arabinose; Undecaprenyl phosphate-4-amino-4-formyl-L-arabinose; Water

Gene Ontology:
Function: catalytic activity; hydrolase activity; hydrolase activity, acting on carbon-nitrogen (but not peptide) bonds
Process: carbohydrate metabolic process; metabolic process; primary metabolic process

Protein: Probable 4-deoxy-4-formamido-L-arabinose-phosphoundecaprenol deformylase ArnD (arnD, PA3555)